Organisms with evidence: Helicobacter pylori 26695, Escherichia coli str. K-12 substr. MG1655, Arabidopsis thaliana, Ascaris suum, Homo sapiens, Mycobacterium tuberculosis H37Rv, Saccharomyces cerevisiae, Lacticaseibacillus casei, Synechococcus elongatus PCC 7942 = FACHB-805, Mycoplasmoides pneumoniae M129, Fasciola hepatica, Clostridium kluyveri, Acetobacter aceti, Trypanosoma brucei, Trichomonas vaginalis, Advenella mimigardefordensis DPN7, Propionibacterium freudenreichii subsp. shermanii, Chloroflexus aurantiacus, Metallosphaera sedula, Cereibacter sphaeroides, Haloarcula marismortui, Rattus norvegicus, Acidianus brierleyi
Source: MetaCyc
The source copy stores no step order; order and directions below are inferred from shared metabolites.

Steps:
1. (S)-malate <=> fumarate + H2O (EC 4.2.1.2)
   enzyme: fumarase [Helicobacter pylori], encoded by fumC (HP_1325)
   enzyme: fumarase B [Escherichia coli], encoded by fumB (b4122); inhibited by superoxide
   enzyme: fumarase [Escherichia coli], encoded by fumD (b1675), fumE (b2929); located in cytosol
   enzyme: fumarase, gene not recorded
   enzyme: fumarase [Arabidopsis thaliana], encoded by FUM2 (At5g50950); located in cytosol
   enzyme: fumarase [Ascaris suum], encoded by AY296131 (Q7Z1D9); inhibited by NAD+ (competitive), meso-tartrate (competitive), ATP (competitive)
   enzyme: fumarate hydratase [Homo sapiens], encoded by FH (P07954)
   enzyme: fumarase C [Escherichia coli], encoded by fumC (b1611); inhibited by citrate (competitive), tungstate (competitive); located in cytosol
   enzyme: fumarate hydratase, gene not recorded
   enzyme: fumarase A [Escherichia coli], encoded by fumA (b1612); cofactors: a [4Fe-4S] iron-sulfur cluster; inhibited by superoxide, 2-hydroxy-3-nitropropionate, Ag+, Cd2+, Zn2+, Hg2+
   enzyme: fumarase [Mycobacterium tuberculosis], encoded by fumC (Rv1098c)
2. a rhodoquinol [out] + fumarate => a rhodoquinone [out] + succinate (EC 1.3.5.1)
   enzyme: fumarate reductase [Ascaris suum], encoded by D78157 (P92506) + D78158 (P92507) + AB008568 (O44074) + D30650 (Q33862); cofactors: a [3Fe-4S] iron-sulfur cluster, a [2Fe-2S] iron-sulfur cluster, heme b, a [4Fe-4S] iron-sulfur cluster; inhibited by atpenin A5, flutolanil, nafuredin
3. (S)-malate + NAD+ => pyruvate + CO2 + NADH (EC 1.1.1.38)
   enzyme: malic enzyme (NAD), gene not recorded; cofactors: Mn2+; activated by acetyl-CoA, coenzyme A
   enzyme: NAD+-dependent malate dehydrogenase [Ascaris suum], encoded by M81055 (P27443); cofactors: Mn2+, Mg2+; activated by fumarate, oxalate; inhibited by Cd2+, diethylpyrocarbonate, diacetyl, 4,4'-dithiodipyridine, N-ethylmaleimide, 5,5'-dithio-bis-2-nitrobenzoate, oxalate
   enzyme: malate dehydrogenase, NAD-requiring [Escherichia coli], encoded by maeA (b1479); cofactors: Mn2+; activated by L-aspartate (allosteric); inhibited by coenzyme A (allosteric), NAD+ (uncompetitive), ATP, (S)-malate (uncompetitive), oxaloacetate, acetyl-CoA (allosteric); located in cytosol
   enzyme: malic enzyme (NAD), gene not recorded
   enzyme: malate dehydrogenase [Saccharomyces cerevisiae], encoded by MAE1 (YKL029C)
   enzyme: malate dehydrogenase (oxaloacetate-decarboxylating) [Lactobacillus casei], encoded by maeE
4. pyruvate + coenzyme A + NAD+ => acetyl-CoA + CO2 + NADH (EC 1.2.1.104)
   enzyme: pyruvate dehydrogenase [Synechococcus elongatus], encoded by pdhB (Q31RZ4) + pdhA (Q31LU5) + pdhC (Q31PC1) + pdhD (Q31NZ1)
   enzyme: pyruvate dehydrogenase, gene not recorded (protein pyruvate dehydrogenase component E1β subunit + pyruvate dehydrogenase component E1α subunit + pyruvate dehydrogenase dihydrolipoamide acetyltransferase component + pyruvate dehydrogenase dihydrolipoamide dehydrogenase component + pyruvate dehydrogenase dihydrolipoamide dehydrogenase binding protein)
   enzyme: pyruvate dehydrogenase [Ascaris suum], encoded by DLD (Q9XLX6) + AF123459 (Q9XYS5) + DLAT (F1KT84) + PDHA1 (P26267) + PDHB (P26269)
   enzyme: pyruvate dehydrogenase [Mycoplasma pneumoniae], encoded by pdhB (MPN_392) + pdhA (MPN_393) + pdhC (MPN_391) + pdhD (MPN_390)
   enzyme: pyruvate dehydrogenase [Homo sapiens], encoded by PDHA1 (P08559) + PDHB (P11177) + DLAT (P10515) + PDHX (O00330) + DLD (P09622); located in mitochondrion
   enzyme: pyruvate dehydrogenase, gene not recorded (protein pyruvate dehydrogenase + dihydrolipoyl transacetylase + dihydrolipoyl dehydrogenase); cofactors: Mg2+; activated by palmitate; inhibited by oleate, NADH, acetyl-CoA
   enzyme: pyruvate dehydrogenase [Escherichia coli], encoded by lpd (b0116) + aceE (b0114); cofactors: thiamine diphosphate, FAD, Mg2+; located in inner membrane (sensu Gram-negative Bacteria), cytosol
   enzyme: pyruvate dehydrogenase [Escherichia coli], encoded by aceF
5. succinate + acetyl-CoA <=> succinyl-CoA + acetate (EC 2.8.3.18)
   enzyme: acetyl:succinate CoA-transferase, gene not recorded
   enzyme: succinyl-CoA:acetate CoA-transferase [Fasciola hepatica], encoded by ASCT (C6EUD4); located in mitochondrion
   enzyme: succinyl-CoA:CoA transferase [Clostridium kluyveri], encoded by cat1 (CKL_3016)
   enzyme: succinyl-CoA:acetate CoA-transferase [Acetobacter aceti], encoded by aarC (B3EY95)
   enzyme: acetyl:succinate CoA-transferase [Trypanosoma brucei], encoded by ASCT; located in mitochondrial lumen
   follows step 2
6. succinate + coenzyme A + ATP <=> succinyl-CoA + ADP + phosphate (EC 6.2.1.5)
   enzyme: succinyl-CoA synthetase [Trypanosoma brucei], encoded by Tb927.3.2230 (Q582T6) + Tb10.6k15.3250 (Q38AM2)
   enzyme: succinyl-CoA ligase [Homo sapiens], encoded by SUCLA2 (Q9P2R7) + SUCLG1 (P53597)
   enzyme: succinate-CoA ligase, gene not recorded
   enzyme: succinyl-CoA synthetase, gene not recorded
   enzyme: succinyl-CoA synthetase [Trichomonas vaginalis], encoded by α-SCS2 (P53400) + β-SCS (Q03184); cofactors: Mg2+
   enzyme: succinyl-CoA synthetase [Escherichia coli], encoded by sucD (b0729) + sucC (b0728); cofactors: Mg2+; activated by ADP; located in cytosol
   enzyme: succinyl-CoA synthetase, gene not recorded; cofactors: Mg2+
   enzyme: succinyl-CoA synthetase (ADP-forming) [Advenella mimigardefordensis DPN7], encoded by sucD (B3TZD9) + sucC (B3TZD8); cofactors: Mn2+
   enzyme: Succinyl-CoA ligase [Mycobacterium tuberculosis], encoded by sucD (Rv0952) + sucC (Rv0951)
   follows step 2
7. succinyl-CoA <=> (R)-methylmalonyl-CoA (EC 5.4.99.2)
   enzyme: methylmalonyl-CoA mutase [Propionibacterium freudenreichii], encoded by mutA (P11652) + mutB (P11653); cofactors: adenosylcobalamin
   enzyme: methylmalonyl-CoA mutase [Chloroflexus aurantiacus], encoded by Caur_2509 (A9WI24) + Caur_2508 (A9WI23)
   enzyme: methylmalonyl-CoA mutase [Metallosphaera sedula], encoded by Msed_0638 (A4YEG1) + Msed_2055 (A4YIE3); cofactors: adenosylcobalamin
   enzyme: methylmalonyl-CoA mutase [Homo sapiens], encoded by MUT (P22033); cofactors: adenosylcobalamin; located in mitochondrion
   enzyme: methylmalonyl-CoA mutase [Cereibacter sphaeroides], encoded by mcmA (RHOS4_07790)
   enzyme: methylmalonyl-CoA mutase, gene not recorded (protein methylmalonyl-CoA mutase subunit); cofactors: adenosylcobalamin
   enzyme: methylmalonyl-CoA mutase, gene not recorded
   enzyme: methylmalonyl-CoA mutase [Escherichia coli], encoded by scpA (b2917); cofactors: adenosylcobalamin; inhibited by Mn2+, Zn2+; located in cytosol
   follows step 10, 5
8. (R)-methylmalonyl-CoA <=> (S)-methylmalonyl-CoA (EC 5.1.99.1)
   enzyme: methylmalonyl-CoA epimerase [Chloroflexus aurantiacus], encoded by mcee (A9WGS0)
   enzyme: DL-methylmalonyl-CoA racemase, gene not recorded (protein methylmalonyl-CoA racemase subunit); activated by Co2+, Fe2+, succinyl-CoA (allosteric), Mn2+; inhibited by EDTA, acetyl-CoA, coenzyme A, Cd2+, Cu2+, glutaryl-CoA, malonyl-CoA, Zn2+, octanoyl-CoA, propanoyl-CoA, butanoyl-CoA
   enzyme: methylmalonyl-CoA epimerase [Cereibacter sphaeroides], encoded by epi (B8XVS7); cofactors: Co2+
   enzyme: methylmalonyl-CoA epimerase [Homo sapiens], encoded by MCEE (Q96PE7)
   enzyme: methylmalonyl CoA epimerase [Propionibacterium freudenreichii], encoded by GI:18042134 (Q8VQN0); cofactors: Co2+
   enzyme: methylmalonyl-CoA epimerase [Metallosphaera sedula], encoded by Msed_0639 (A4YEG2); cofactors: Mg2+, Ni2+, Co2+
   enzyme: methylmalonyl-CoA epimerase, gene not recorded
9. H+ + (S)-methylmalonyl-CoA + phosphate + ADP <=> ATP + propanoyl-CoA + hydrogencarbonate (EC 6.4.1.3)
   enzyme: propionyl CoA carboxylase [Metallosphaera sedula], encoded by Msed_1375 (A4YGI1) + Msed_0148 (A4YD23) + Msed_0147 (A4YD22); cofactors: biotin; inhibited by coenzyme A, succinyl-CoA, malonyl-CoA
   enzyme: propionyl-CoA carboxylase [Cereibacter sphaeroides], encoded by pccA (Q3J4D9) + pccB (RHOS4_07730)
   enzyme: propionyl-CoA carboxylase [Haloarcula marismortui], encoded by pccB (Q5UWC0)
   enzyme: propionyl-CoA carboxylase [Chloroflexus aurantiacus], encoded by Caur_3435 (A9WKJ2) + Caur_2034 (A9WEI4)
   enzyme: propionyl-CoA carboxylase [Homo sapiens], encoded by PCCA (P05165); located in mitochondrion
   enzyme: propionyl-CoA carboxylase [Rattus norvegicus], encoded by Pcca (P14882) + Pccb (P07633); cofactors: biotin
   enzyme: propionyl-CoA carboxylase, gene not recorded; inhibited by K+, Na+
   enzyme: propionyl CoA carboxylase [Acidianus brierleyi], encoded by accB (Q877I4) + accC (Q877I5) + pccB (Q877I3); cofactors: biotin
   enzyme: propionyl-CoA carboxylase [Homo sapiens], encoded by PCCB (Q96CX0); located in cytoplasm, mitochondrion
10. propanoyl-CoA + succinate <=> propanoate + succinyl-CoA (EC 2.8.3.27)
   enzyme: propionyl-CoA:succinate CoA transferase [Fasciola hepatica], encoded by ASCT (C6EUD4); located in mitochondrion
   enzyme: propionyl-CoA:succinate CoA transferase, gene not recorded (protein propanoyl-CoA:succinate CoA transferase)
   enzyme: propionyl-CoA:succinate CoA transferase [Escherichia coli], encoded by scpC (b2920); located in cytosol
   follows step 2

Genes (68): fumC, fumB, fumD, FUM2, AY296131, FH, fumE, fumA, D78157, D78158, AB008568, D30650, M81055, maeA, MAE1, maeE, pdhB, pdhA, pdhC, pdhD, DLD, AF123459, DLAT, PDHA1, PDHB, PDHX, lpd, aceE, aceF, ASCT, cat1, aarC, Tb927.3.2230, Tb10.6k15.3250, SUCLA2, SUCLG1, α-SCS2, β-SCS, sucD, sucC, mutA, mutB, Caur_2509, Caur_2508, Msed_0638, Msed_2055, MUT, mcmA, scpA, mcee, epi, MCEE, GI:18042134, Msed_0639, Msed_1375, Msed_0148, Msed_0147, pccA, pccB, Caur_3435, Caur_2034, PCCA, Pcca, Pccb, accB, accC, PCCB, scpC

This is the pathway anaerobic energy metabolism (invertebrates, mitochondrial)

Identifier: PWY-7384
Pathway class: Fermentation to Short-Chain Fatty Acids
Part of: superpathway of anaerobic energy metabolism (invertebrates)
Sub-pathways: propanoyl CoA degradation I
Expected taxonomic range: Sipuncula; Nematoda; Platyhelminthes; Annelida; Mollusca
Key reactions: acetyl:succinate CoA-transferase; fumarate reductase
